CA12 (carbonic anhydrase XII)
Signalling relations curated in SPIKE. Organism: Homo sapiens.

Interacts with: LGALS7 (IP) [PMID 16169070]; CUX1 (IP) [PMID 16169070]; MRPL9 (IP) [PMID 16169070]; SGSM2 (IP) [PMID 16169070]; KATNBL1 (Y2H) [PMID 16169070, 17145710]; ATP5F1C (IP) [PMID 16169070]; TOE1 (IP) [PMID 16169070]